Text mining of the figure suggests these Homo sapiens genes: DROSHA, TRIM33, SMAD4, TGFBR2, BMPR2, TRAF6, SMAD7, 100187907, RHOA, RHO
Text mining of the figure suggests these Mus musculus genes: Drosha, Trim33, Smad4, Tgfbr2, Bmpr2, Traf6, Smad7, Rhoa, Rho

Caption: a | Transforming growth factor-β (TGFβ) family ligands signal by assembling a hetero-tetrameric receptor complex with two type I (which are the main signal propagators) receptor components (shown in light grey) and two type II (which are activators) components (shown in dark grey). Signalling is mediated via a cytoplasmic Ser/Thr kinase domain. Signalling modality 1 is the canonical SMAD pathway, and modality 2 its companion. Signalling modalities 3–5 are considered as non-canonical TGFβ signalling pathways. Receptor-phosphorylated SMAD proteins (R-SMAD proteins) form transcriptional complexes that pair with other context-dependent transcription factors to regulate hundreds of genes (1) (for details, see ,). Activated R-SMAD proteins can also form a complex with TRIM33 (tripartite motif containing 33) that recognizes certain histone marks and disables their repressive action, which results in chromatin opening and thereby allows access for canonical SMAD complexes (2) (for details, see ). R-SMAD proteins can participate in microRNA (miRNA) processing by Drosha complexes for the biogenesis of a subset of SMAD-binding miRNA precursors (3). TGFβ and bone morphogenetic protein (BMP) type II receptors signal by directly activating partitioning defective 6 (PAR6) and LIM kinase 1 (LIMK1), respectively (4). TGFβ and BMP receptors can activate various mitogen-activated protein kinase (MAPKs) and phosphoinositide 3-kinase (PI3K) pathways (5). b | Seven classes of determinants regulate the access of ligand to TGFβ receptors. These include: the level of expression of a ligand in source cells, the type of ligand isoforms that is available, factors that can sequester the ligands (termed traps) or release them (termed releasers), decoy ligands that occupy the receptors or co-receptors without triggering signalling and the type of receptor and co-receptor that is expressed in target cells. c | Direct signalling by type II receptor kinases. TGFβ receptor type II (TGFBR2) phosphorylates the tight junction regulator PAR6 to recruit the E3 ubiquitin ligase SMURF1 and target RHOA for degradation. This leads to dissolution of tight junctions in epithelial cells. BMP receptor type II (BMPR2) contains a long carboxy-terminal tail that binds and activates LIMK1, thereby inhibiting the actin-disassembling protein cofilin. This results in stabilization of actin filaments. d | TRAF6 (tumour necrosis factor receptor-associated factor 6) acts together with SMAD7 and both are known binding partners for TGFβ receptors. The interaction between TRAF6 and SMAD7 is implicated in the activation of TAK1 (TGFβ-activated kinase 1), which is a protein kinase upstream of the signal transduction kinases p38, JNK (Jun amino-terminal kinase) and IKK (inhibitor of κB kinase). TGFβ and BMP receptors can activate several other signal transducers (such as mTORC (mammalian target of rapamycin), PI3K, SHC (SH2 domain-containing transforming protein), ERK (extracellular signal-regulated kinase) and RHO), although the biochemical and structural bases for many of these links remain unknown.
Paper: TGFβ signalling in context. Joan Massagué. Nat Rev Mol Cell Biol. ;13(10):616-630. PMC4027049, F2
Pathway figure: TGFB signalling in context
